# Insl5
Organism: Mus musculus
Protein name: Insulin-like peptide INSL5

Receptors in cell-cell communication lists:
1. Rxfp4 (Relaxin-3 receptor 2): listed by Baccin 2020, Cain 2020, CellChatDB v2, CellTalkDB, ConnectomeDB2025, LIANA mouse consensus, NicheNet v1, OmniPath ligrecextra, Skelly 2018; RLN signalling; secreted signaling; KEGG: mmu04080; inferred from the human pair; stimulation; secreted ligand; curators' verdict: not expressed; PMID 20138959, 15525639, 18582868, 15465925, 24188028, 36717591, 29535183, 26824523, 22257012, 18682868, 25761609, 25043977, 27243554, 27888281, 31780677, 26661035
2. Rxfp3 (Relaxin-3 receptor 1): listed by Baccin 2020, Cain 2020, CellChatDB v2, LIANA mouse consensus, NicheNet v1, OmniPath ligrecextra, Skelly 2018; RLN signalling; secreted signaling; KEGG: mmu04080; inhibition; secreted ligand; curators' verdict: not expressed; PMID 18582868, 15525639, 25761609
3. Adra2a (Alpha-2A adrenergic receptor): listed by LIANA mouse consensus, NicheNet v1, OmniPath ligrecextra; predicted; PMID 32196115
4. Mtnr1a (Melatonin receptor type 1A): listed by LIANA mouse consensus, NicheNet v1, OmniPath ligrecextra; predicted; PMID 32196115
5. Rxfp2 (Relaxin receptor 2): listed by CellChatDB v2, LIANA mouse consensus, OmniPath ligrecextra; RLN signalling; secreted signaling; KEGG: mmu04080; stimulation
6. Grm7 (Metabotropic glutamate receptor 7): listed by LIANA mouse consensus, NicheNet v1; predicted
7. Rxfp1 (Relaxin receptor 1): listed by CellChatDB v2, LIANA mouse consensus; RLN signalling; secreted signaling; KEGG: mmu04080
8. Ackr3 (Atypical chemokine receptor 3): listed by NicheNet v1; predicted
9. Adora1 (Adenosine receptor A1): listed by NicheNet v1; predicted
10. Adora3 (Adenosine receptor A3): listed by NicheNet v1; predicted
11. Adra2b (Alpha-2B adrenergic receptor): listed by NicheNet v1; predicted
12. Adra2c (Alpha-2C adrenergic receptor): listed by NicheNet v1; predicted
13. Agtr2 (Type-2 angiotensin II receptor): listed by NicheNet v1; predicted
14. Aplnr (Apelin receptor): listed by NicheNet v1; predicted
15. Bdkrb1 (B1 bradykinin receptor): listed by NicheNet v1; predicted
16. Bdkrb2 (B2 bradykinin receptor): listed by NicheNet v1; predicted
17. C3ar1 (C3a anaphylatoxin chemotactic receptor): listed by NicheNet v1; predicted
18. C5ar1 (C5a anaphylatoxin chemotactic receptor 1): listed by NicheNet v1; predicted
19. Casr (Extracellular calcium-sensing receptor): listed by NicheNet v1; predicted
20. Ccr1 (C-C chemokine receptor type 1): listed by NicheNet v1; predicted
21. Ccr10 (C-C chemokine receptor type 10): listed by NicheNet v1; predicted
22. Ccr2 (C-C chemokine receptor type 2): listed by NicheNet v1; predicted
23. Ccr3 (Probable C-C chemokine receptor type 3): listed by NicheNet v1; predicted
24. Ccr4 (C-C chemokine receptor type 4): listed by NicheNet v1; predicted
25. Ccr5 (C-C chemokine receptor type 5): listed by NicheNet v1; predicted
26. Ccr6 (C-C chemokine receptor type 6): listed by NicheNet v1; predicted
27. Ccr7 (C-C chemokine receptor type 7): listed by NicheNet v1; predicted
28. Ccr8 (C-C chemokine receptor type 8): listed by NicheNet v1; predicted
29. Ccr9 (C-C chemokine receptor type 9): listed by NicheNet v1; predicted
30. Chrm2 (Muscarinic acetylcholine receptor M2): listed by NicheNet v1; predicted
31. Chrm4 (Muscarinic acetylcholine receptor M4): listed by NicheNet v1; predicted
32. Cnr1 (Cannabinoid receptor 1): listed by NicheNet v1; predicted
33. Cnr2 (Cannabinoid receptor 2): listed by NicheNet v1; predicted
34. Cxcr1 (C-X-C chemokine receptor type 1): listed by NicheNet v1; predicted
35. Cxcr2 (C-X-C chemokine receptor type 2): listed by NicheNet v1; predicted
36. Cxcr3 (C-X-C chemokine receptor type 3): listed by NicheNet v1; predicted
37. Cxcr4 (C-X-C chemokine receptor type 4): listed by NicheNet v1; predicted
38. Cxcr5 (C-X-C chemokine receptor type 5): listed by NicheNet v1; predicted
39. Cxcr6 (C-X-C chemokine receptor type 6): listed by NicheNet v1; predicted
40. Drd2 (Dopamine receptor D2): listed by NicheNet v1; predicted
41. Drd3 (Dopamine receptor D3): listed by NicheNet v1; predicted
42. Drd4 (Dopamine receptor D4): listed by NicheNet v1; predicted
43. Fpr1 (N-formyl peptide receptor 1): listed by NicheNet v1; predicted
44. Fpr2 (Formyl peptide receptor 2): listed by NicheNet v1; predicted
45. G5E8D5: listed by OmniPath ligrecextra; PMID 32196115
46. Gabbr1 (Gamma-aminobutyric acid type B receptor subunit 1): listed by NicheNet v1; predicted
47. Gabbr2 (Gamma-aminobutyric acid type B receptor subunit 2): listed by NicheNet v1; predicted
48. Galr1 (Galanin receptor type 1): listed by NicheNet v1; predicted
49. Galr2 (Galanin receptor type 2): listed by NicheNet v1; predicted
50. Galr3 (Galanin receptor type 3): listed by NicheNet v1; predicted
51. Gper1 (G protein-coupled estrogen receptor 1): listed by NicheNet v1; predicted
52. Gpr142 (G protein-coupled receptor 142): listed by ConnectomeDB2025; inferred from the human pair; PMID 15525639
53. Gpr17 (Uracil nucleotide/cysteinyl leukotriene receptor): listed by NicheNet v1; predicted
54. Gpr18 (N-arachidonyl glycine receptor): listed by NicheNet v1; predicted
55. Gpr55 (G protein-coupled receptor 55): listed by NicheNet v1; predicted
56. Grm2 (Metabotropic glutamate receptor 2): listed by NicheNet v1; predicted
57. Grm3 (Metabotropic glutamate receptor 3): listed by NicheNet v1; predicted
58. Grm4 (Metabotropic glutamate receptor 4): listed by NicheNet v1; predicted
59. Grm6 (Metabotropic glutamate receptor 6): listed by NicheNet v1; predicted
60. Grm8 (Metabotropic glutamate receptor 8): listed by NicheNet v1; predicted
61. Hcar1 (Hydroxycarboxylic acid receptor 1): listed by NicheNet v1; predicted
62. Hcar2 (Hydroxycarboxylic acid receptor 2): listed by NicheNet v1; predicted
63. Hrh3 (Histamine H3 receptor): listed by NicheNet v1; predicted
64. Hrh4 (Histamine H4 receptor): listed by NicheNet v1; predicted
65. Htr1a (5-hydroxytryptamine receptor 1A): listed by NicheNet v1; predicted
66. Htr1b (5-hydroxytryptamine receptor 1B): listed by NicheNet v1; predicted
67. Htr1d (5-hydroxytryptamine receptor 1D): listed by NicheNet v1; predicted
68. Htr1f (5-hydroxytryptamine receptor 1F): listed by NicheNet v1; predicted
69. Htr5a (5-hydroxytryptamine receptor 5A): listed by NicheNet v1; predicted
70. Lpar1 (Lysophosphatidic acid receptor 1): listed by NicheNet v1; predicted
71. Lpar2 (Lysophosphatidic acid receptor 2): listed by NicheNet v1; predicted
72. Lpar3 (Lysophosphatidic acid receptor 3): listed by NicheNet v1; predicted
73. Lpar5 (Lysophosphatidic acid receptor 5): listed by NicheNet v1; predicted
74. Mchr1 (Melanin-concentrating hormone receptor 1): listed by NicheNet v1; predicted
75. Mtnr1b (Melatonin receptor type 1B): listed by NicheNet v1; predicted
76. Nmur1 (Neuromedin-U receptor 1): listed by NicheNet v1; predicted
77. Nmur2 (Neuromedin-U receptor 2): listed by NicheNet v1; predicted
78. Npbwr1 (Neuropeptides B/W receptor type 1): listed by NicheNet v1; predicted
79. Npy1r (Neuropeptide Y receptor type 1): listed by NicheNet v1; predicted
80. Npy2r (Neuropeptide Y receptor type 2): listed by NicheNet v1; predicted
81. Npy4r (Neuropeptide Y receptor type 4): listed by NicheNet v1; predicted
82. Npy5r (Neuropeptide Y receptor type 5): listed by NicheNet v1; predicted
83. Oprd1 (Delta-type opioid receptor): listed by NicheNet v1; predicted
84. Oprk1 (Kappa-type opioid receptor): listed by NicheNet v1; predicted
85. Oprl1 (Nociceptin receptor): listed by NicheNet v1; predicted
86. Oprm1 (Mu-type opioid receptor): listed by NicheNet v1; predicted
87. Oxgr1 (2-oxoglutarate receptor 1): listed by NicheNet v1; predicted
88. P2ry12 (P2Y purinoceptor 12): listed by NicheNet v1; predicted
89. P2ry13 (P2Y purinoceptor 13): listed by NicheNet v1; predicted
90. P2ry14 (P2Y purinoceptor 14): listed by NicheNet v1; predicted
91. P2ry4 (P2Y purinoceptor 4): listed by NicheNet v1; predicted
92. Ptgdr2 (Prostaglandin D2 receptor 2): listed by NicheNet v1; predicted
93. Ptger3 (Prostaglandin E2 receptor EP3 subtype): listed by NicheNet v1; predicted
94. S1pr1 (Sphingosine 1-phosphate receptor 1): listed by NicheNet v1; predicted
95. S1pr2 (Sphingosine 1-phosphate receptor 2): listed by NicheNet v1; predicted
96. S1pr3 (Sphingosine 1-phosphate receptor 3): listed by NicheNet v1; predicted
97. S1pr4 (Sphingosine 1-phosphate receptor 4): listed by NicheNet v1; predicted
98. S1pr5 (Sphingosine 1-phosphate receptor 5): listed by NicheNet v1; predicted
99. Sstr1 (Somatostatin receptor type 1): listed by NicheNet v1; predicted
100. Sstr2 (Somatostatin receptor type 2): listed by NicheNet v1; predicted
101. Sstr3 (Somatostatin receptor type 3): listed by NicheNet v1; predicted
102. Sstr4 (Somatostatin receptor type 4): listed by NicheNet v1; predicted
103. Sstr5 (Somatostatin receptor type 5): listed by NicheNet v1; predicted
104. Sucnr1 (Succinate receptor 1): listed by NicheNet v1; predicted
105. Tas2r108: listed by NicheNet v1; predicted
106. Tas2r114 (Taste receptor type 2 member 114): listed by NicheNet v1; predicted
107. Tas2r118: listed by NicheNet v1; predicted
108. Tas2r119 (Taste receptor type 2 member 119): listed by NicheNet v1; predicted
109. Tas2r120 (Taste receptor type 2 member 120): listed by NicheNet v1; predicted
110. Tas2r121: listed by NicheNet v1; predicted
111. Tas2r126: listed by NicheNet v1; predicted
112. Tas2r130: listed by NicheNet v1; predicted
113. Tas2r135 (Taste receptor type 2 member 135): listed by NicheNet v1; predicted
114. Tas2r136 (Taste receptor type 2 member 136): listed by NicheNet v1; predicted
115. Tas2r137: listed by NicheNet v1; predicted
116. Tas2r138: listed by NicheNet v1; predicted
117. Tas2r139: listed by NicheNet v1; predicted
118. Tas2r140 (Taste receptor type 2 member 140): listed by NicheNet v1; predicted
119. Tas2r144: listed by NicheNet v1; predicted